EC 1.3.8.1: short-chain acyl-CoA dehydrogenase

Other names: butanoyl-CoA dehydrogenase; butyryl dehydrogenase; short-chain acyl CoA dehydrogenase; unsaturated acyl-CoA reductase
Class: Oxidoreductases (EC 1.-.-.-) > Acting on the CH-CH group of donors (EC 1.3.-.-) > With a flavin as acceptor (EC 1.3.8.-)
Reaction catalysed:
- a short-chain 2,3-saturated fatty acyl-CoA + oxidized [electron-transfer flavoprotein] + H(+) = a short-chain (2E)-enoyl-CoA + reduced [electron-transfer flavoprotein]
Rhea reactions: butanoyl-CoA + oxidized [electron-transfer flavoprotein] + H(+) = (2E)-butenoyl-CoA + reduced [electron-transfer flavoprotein] (RHEA:24004); a short-chain 2,3-saturated fatty acyl-CoA + oxidized [electron-transfer flavoprotein] + H(+) = a short-chain (2E)-enoyl-CoA + reduced [electron-transfer flavoprotein] (RHEA:47196)
Comments:
- One of several enzymes that catalyze the first step in fatty acids beta-oxidation.
- The enzyme catalyzes the oxidation of saturated short-chain acyl-CoA thioesters to give a trans 2,3-unsaturated product by removal of the two pro-R hydrogen atoms.
- The enzyme from beef liver accepts substrates with acyl chain lengths of 3 to 8 carbon atoms.
- The highest activity was reported with either butanoyl-CoA or pentanoyl-CoA.
- The enzyme from rat has only 10% activity with hexanoyl-CoA (compared to butanoyl-CoA) and no activity with octanoyl-CoA. cf. EC 1.3.8.7, EC 1.3.8.8 and EC 1.3.8.9.
- Formerly EC 1.3.2.1 and EC 1.3.99.2.
Cofactors recorded on its proteins: FAD (22)
Pathways recorded on its proteins:
- Lipid metabolism; mitochondrial fatty acid beta-oxidation (11)
- Amino-acid degradation; L-isoleucine degradation (5)
- Amino-acid degradation; L-leucine degradation; (S)-3-hydroxy-3-methylglutaryl-CoA from 3-isovaleryl-CoA (5)
- Lipid metabolism; butanoate metabolism (3)
- Lipid metabolism; fatty acid metabolism (2)

Swiss-Prot proteins (22 in 11 organisms):
- Bos taurus (Bovine): ACADS (Q3ZBF6), ACADSB (Q5EAD4), IVD (Q3SZI8)
- Clostridium acetobutylicum (strain ATCC 824 / DSM 792 / JCM 1419 / IAM 19013 / LMG 5710 / NBRC 13948 / NRRL B-527 / VKM B-1787 / 2291 / W): bcd (P52042)
- Homo sapiens (Human): ACADS (P16219), ACADSB (P45954), IVD (P26440)
- Megasphaera elsdenii: Q06319
- Mus musculus (Mouse): Acads (Q07417), Acadsb (Q9DBL1), Ivd (Q9JHI5)
- Mycobacterium tuberculosis (strain ATCC 25618 / H37Rv): fadE5 (O53666)
- Mycolicibacterium smegmatis (strain ATCC 700084 / mc(2)155) (Mycobacterium smegmatis): fadE5 (Q3L887)
- Pongo abelii (Sumatran orangutan) (Pongo pygmaeus abelii): ACADS (Q5RAS0), ACADSB (Q5RF40), IVD (Q5RBD5)
- Rattus norvegicus (Rat): Acads (P15651), Acadsb (P70584), Ivd (P12007)
- Sus scrofa (Pig): ACADS (P79273)
- Syntrophomonas wolfei subsp. wolfei (strain DSM 2245B / Goettingen): Swol_1933 (Q0AVM4), Swol_2052 (Q0AVA8)
